Transcription factor: BRD4 (bromodomain containing 4)
Species: Homo sapiens
Database: CollecTRI
Content: signed transcription factor to target gene interactions collected from curated and text-mined resources

Activated targets (1):
- KDM5C (lysine demethylase 5C): SIGNOR; PMID 30921702

Targets with no sign in the literature, counted as activated by default (10):
- ANKRD37 (ankyrin repeat domain 37): IntAct; PMID 23746844
- BCL2 (BCL2 apoptosis regulator): IntAct; PMID 23791182
- DMAP1 (DNA methyltransferase 1 associated protein 1): IntAct; PMID 24360279
- HNRNPH1 (heterogeneous nuclear ribonucleoprotein H1): IntAct; PMID 23663783
- HS1BP3 (HCLS1 binding protein 3): IntAct; PMID 24360279
- IL7R (interleukin 7 receptor): IntAct; PMID 23791182
- KAT5 (lysine acetyltransferase 5): IntAct; PMID 24360279
- MLF2 (myeloid leukemia factor 2): IntAct; PMID 24360279
- STC2 (stanniocalcin 2): IntAct; PMID 23746844
- TNF (tumor necrosis factor): IntAct; PMID 19103749
